MAL12 (SGD:S000003524)
Organism: Saccharomyces cerevisiae S288C
Type: Gene Ontology causal activity model

Annotated activities:
- MAL12 has alpha-1,4-glucosidase activity [direct assay: PMID 20471265]
- MAL12 has glucan 1,4-alpha-maltotriohydrolase activity [direct assay: PMID 20471265]
- MAL12 acts in sucrose catabolic process [genetic interaction: PMID 20471265]
- MAL12 acts in maltose catabolic process [genetic interaction: PMID 20471265]
Other statements:
- MAL12 (located in plasma membrane) [high throughput direct assay: PMID 16622836]